# FOXC2 (forkhead box C2)

Organism: Homo sapiens
Source: TRRUST v2
Content: regulatory links found by sentence-based text mining and checked by hand

Targets, direction not stated (1):
- ANGPT2 (angiopoietin 2): PMID 20213583
